STK24: innate immunity interactions
Curated in InnateDB. Organism: Homo sapiens.

- STK24 interacts with ELAVL1 (physical association; STK24 rna). anti bait coimmunoprecipitation, epithelial cell, cervical cancer cell line, PMID 19322201